acyloxyacyl hydrolase
KEGG reaction R05792

Equation
3-(Acyloxy)acyl group of bacterial toxin + 2 H2O <=> 3-Hydroxyacyl group of bacterial toxin + 2 Fatty acid

Compounds
- H2O (C00001, H2O)
- Fatty acid (C00162, CHO2R)
- 3-(Acyloxy)acyl group of bacterial toxin (C11547, C54H89N2O25P2R7)
- 3-Hydroxyacyl group of bacterial toxin (C11548, C52H91N2O23P2R5)

Substrate-product pairs
- Fatty acid / 3-(Acyloxy)acyl group of bacterial toxin (RC00094)
- 3-(Acyloxy)acyl group of bacterial toxin / 3-Hydroxyacyl group of bacterial toxin (RC02055)

Enzymes
- acyloxyacyl hydrolase (EC 3.1.1.77)

Comment
- hydrolysis of the acyloxyacyl bonds that link the secondary acyl
- chains
- Ref:1. J Biol Chem 1990;265(27):16444-9
